A compound

Properties
Formula: C27H46O
Exact mass: 386.3549
Mol weight: 386.65

This compound is Furostan.
KEGG compound C19663

Cross-references
PubChem: 135626131
